chromium hexavalent ion
Cricetulus griseus, Comparative Toxicogenomics Database, MeSH C074702

Chromium hexavalent ion results in decreased activity of protein:
- GSR (PMID 2649268)

Chromium hexavalent ion results in increased mutagenesis of gene:
- HPRT1 (PMID 1423875)

Interactions in context:
- FANCG protein results in decreased susceptibility to chromium hexavalent ion (PMID 17097336)
- Vitamin E inhibits the reaction [chromium hexavalent ion results in decreased activity of GSR protein] (PMID 2649268)
- [Ascorbic Acid results in increased susceptibility to chromium hexavalent ion] which results in increased mutagenesis of HPRT1 gene (PMID 17169990)
